N6,N6,O-Tridemethylpuromycin-5'-phosphate + Acetyl-CoA <=> N-Acetyl-N6,N6,O-tridemethylpuromycin-5'-phosphate + CoA
KEGG reaction R05672

Equation
N6,N6,O-Tridemethylpuromycin-5'-phosphate + Acetyl-CoA <=> N-Acetyl-N6,N6,O-tridemethylpuromycin-5'-phosphate + CoA

Compounds
- CoA (C00010, C21H36N7O16P3S)
- Acetyl-CoA (C00024, C23H38N7O17P3S)
- N6,N6,O-Tridemethylpuromycin-5'-phosphate (C07027, C19H24N7O8P)
- N-Acetyl-N6,N6,O-tridemethylpuromycin-5'-phosphate (C07028, C21H26N7O9P)

Substrate-product pairs
- CoA / Acetyl-CoA (RC00004)
- N6,N6,O-Tridemethylpuromycin-5'-phosphate / N-Acetyl-N6,N6,O-tridemethylpuromycin-5'-phosphate (RC00064)

Pathways
- Biosynthesis of various antibiotics (map00998)
- Metabolic pathways (map01100)
- Biosynthesis of secondary metabolites (map01110)

Modules
- Puromycin biosynthesis, ATP => puromycin (M00889)

Enzymes
- (EC 2.3.-.-)

Orthologs
- puromycin N-acetyltransferase (pac, K12632)

Comment
- Pac, puromycin N-acetyltransferase
- Ref.1. The Journal of Biological chemistry; vol.271, No.3, Jan 19,
- pp.1579-1590, 1996
